Other Amino Acid Metabolism in Streptomyces coelicolor A3(2)
Subsystem of Sco-GEM, a genome-scale metabolic model of Streptomyces coelicolor A3(2). It holds 1 reaction and 4 genes.
The model file names no subsystems; reactions are grouped by the subsystem or pathway that their identifiers have in BiGG, VMH, KEGG or MetaCyc, so a group may be only a fragment of its pathway.

reaction | equation | compartment | EC | gene rule | PMID
choline dehydrogenase | Choline + NAD+ → Betaine aldehyde + H+ + NADH | cytoplasm | 1.1.1.1, 1.1.99.1 | SC2A6.14 or SCJ12.11c or SCO1705 or SC9H11.16c. | -

Genes: SC2A6.14, SCJ12.11c, SCO1705, SC9H11.16c.